Type: protein
Organism: Homo sapiens

Targets:
1. [this protein] up-regulates Peptide_hormone_processing (phenotype) (indirect). PMID 12456801
2. [this protein] up-regulates Secretory_granule_organization (phenotype) (indirect). PMID 12456801

Regulator: CHGA
Identifier: P10645
Protein name: Chromogranin-A